MNXR151315: RXN-7253.c

Reaction: myo-inositol (MNXM1105941) + phosphate (MNXM9) = 1D-myo-inositol 2-phosphate (MNXM8031) + H2O (WATER)
Mass and charge balanced.
Compounds:
- myo-inositol (MNXM1105941; chebi:17268), C6H12O6, charge 0, SMILES O[C@H]1[C@H](O)[C@@H](O)[C@H](O)[C@@H](O)[C@H]1O
- phosphate (MNXM9; chebi:43474), HO4P, charge -2, SMILES [H]OP(=O)([O-])[O-]
- 1D-myo-inositol 2-phosphate (MNXM8031; chebi:84142), C6H11O9P, charge -2, SMILES O=P([O-])([O-])O[C@@H]1[C@H](O)[C@@H](O)[C@H](O)[C@@H](O)[C@@H]1O
- H2O (WATER; mnx:WATER), H2O, charge 0, SMILES [H]O[H]
EC numbers: 3.1.3.25 (inositol-phosphate phosphatase)

The same reaction in each source database:
- MetaCyc RXN-7253: 1D-myo-inositol 2-monophosphate + H2O => myo-inositol + phosphate
- Rhea 44152: 1D-myo-inositol 2-phosphate + H2O = myo-inositol + phosphate
- ModelSEED rxn21255 (RXN-7253.c): H2O + 1D-myo-inositol (2) monophosphate = Phosphate + L-Inositol
- ModelSEED rxn30898 (RXN-7253; reac_924): H2O + 1D-myo-inositol (2) monophosphate = Phosphate + L-Inositol
- ModelSEED rxn32088 (RXN-7253; rxn1248_v): H2O + 1D-myo-inositol (2) monophosphate = Phosphate + L-Inositol
- ModelSEED rxn37700 (RXN-10949.d.araexp.CPD-6746): H2O + 1D-myo-inositol (2) monophosphate = Phosphate + L-Inositol
